levistilide A
Spodoptera litura, Comparative Toxicogenomics Database, MeSH C000620911

Effects on cell and tissue processes:
- levistilide A results in decreased larval development (PMID 30057645)
